Abscisic aldehyde
KEGG compound C13455

## Properties
* Formula: C15H20O3
* Exact mass: 248.1412
* Mol weight: 248.32

## Reactions
* Xanthoxin + NAD+ <=> Abscisic aldehyde + NADH + H+ (R06954, EC 1.1.1.288)
* Abscisic aldehyde + H2O + Oxygen <=> Abscisate + Hydrogen peroxide (R06957, EC 1.2.3.14)
* Abscisic aldehyde <=> Abscisic alcohol (R06958)

## Pathways
* Carotenoid biosynthesis (map00906)
* Metabolic pathways (map01100)
* Biosynthesis of secondary metabolites (map01110)

## Modules
* Abscisic acid biosynthesis, plants, 9'-cis-neoxanthin/9-cis-violaxanthin => abscisic acid (M00372)

## Classification
* Lipids > PR  Prenol lipids > PR01 Isoprenoids > PR0103 C15 isoprenoids (sesquiterpenes) > PR010305 Cyclofarnesane sesquiterpenoids

## Cross-references
* PubChem: 586195
* ChEBI: 31157
* LIPIDMAPS: LMPR0103050004
* KNApSAcK: C00007236
* J-GLOBAL: J489.427H J751.663K
